PSD2 (pleckstrin and Sec7 domain containing 2)
Signalling relations curated in SPIKE. Organism: Homo sapiens.

Interacts with: TAF1 (IP) [PMID 16713569]